ARID1B (AT rich interactive domain 1B (SWI1-like))
Signalling relations curated in SPIKE. Organism: Homo sapiens.

Member of: SWI/SNF (complex)
Upstream: ATR regulates (effect not stated) ARID1B by phosphorylation. Stokes et al (Comb Lab) [Stokes 2007, PMID 18077418]
Interacts with: RELB (IP) [PMID 14743216]; SMARCA4 (Y2H) [PMID 12200431, 17145710]; SMARCA2 (Y2H) [PMID 12200431, 17145710]; SMAD9 (Y2H) [PMID 15231748]